Pathway figure: The Wnt/Beta-catenin signaling in epithelial cells
Paper: Emerging role of the β-catenin-PPARγ axis in the pathogenesis of colorectal cancer. Lina Sabatino, et al. World J Gastroenterol. 2014 Jun 21;20(23):7137-7151. PMC4064060, F1
Possible Homo sapiens genes, matched automatically to the figure's text: LRP5, LRP6, APC, CTNNB1, CCND1, CD44, ROR2, RHO, ROCK2, UNK

Caption: Schematic representation of the Wnt/β-catenin signaling in epithelial cells. The Wnt signaling pathway can be subdivided into a “canonical” or β-catenin-dependent and “non-canonical” or β-catenin-independent. A: In the absence of Wnt ligands, a multi-subunit destruction complex, composed by adenomatous polyposis coli (APC), Axin, GSK3β, CKI, binds and phosphorylates β-catenin tagging for ubiquitination and subsequent proteasomal degradation (βTrCP). The “canonical” Wnt signaling is initiated by the binding of one of 19 Wnt ligands to one of 10 Frizzled receptors (Fzd), in the presence of the co-receptor LRP5 or 6. This leads to recruitment of Disheveled and inhibition of the APC destruction complex. Accumulation of β-catenin in the cytoplasm leads to its translocation to the nucleus where it interacts with TCF/LEF to drive transcription of Wnt target genes including c-myc, cyclin D1, axin2 and others; B: The “non-canonical” Wnt signaling is initiated by the binding of Wnt5a to ROR2, alone or in combination, with a Frizzled receptor leading to the activation of the planar-cell polarity (PCP) pathway through Rock2, RhoA, Rac or JNK. Alternatively, Wnt11 can bind a Frizzled receptor alone and activate the Wnt/calcium pathway that involves the calcium/calmodulin dependent Kinase II (CamKII), protein-kinase-C (PKC) and nuclear factor of activated T cells (NFAT). Importantly, the “non-canonical” Wnt pathway inhibits the “canonical“ one either impairing β-catenin accumulation in the cytoplasm or the β-catenin/TCF/LEF complex formation.
